# C2y-C8y:C5x+*-*+C8y:C2y+C5x-C8y+C5x; C5x-C8x:C2y+O5x+*-*+*+C8y:C8y-C8y
KEGG reaction class RC02063 (atom-type changes at the reaction centre, the different atoms and the matched atoms)

Substrate-product pairs
- Dehydrorabelomycin / Kinobscurinone

Reactions
- Dehydrorabelomycin <=> Kinobscurinone (R06671)
